EC 2.5.1.73: O-phospho-L-seryl-tRNA:Cys-tRNA synthase (BRENDA)
Synonyms: MJ1678, Sep-tRNA-Cys-tRNA synthase, Sep-tRNA:Cys-tRNA synthase, SepCysS
KEGG pathways: Aminoacyl-tRNA biosynthesis
MetaCyc pathways: L-cysteine biosynthesis II (tRNA-dependent)

Fukunaga, R.; Yokoyama, S. Structural insights into the second step of RNA-dependent cysteine biosynthesis in archaea: crystal structure of Sep-tRNA:Cys-tRNA synthase from Archaeoglobus fulgidus (2007), J. Mol. Biol., 370, 128-141.
Organisms: Archaeoglobus fulgidus
Protein: AF_0028 (O30207) (SepCysS1; SepCysS1)
Natural substrates and products: two-step Cys-tRNACys formation: in organisms like Archaeoglobus fulgidus lacking a canonical cysteinyl-tRNA synthetase for the direct Cys-tRNACys formation, Cys-tRNACys is produced by the indirect pathway, in which the non-canonical O-phosphoseryl-tRNA synthetase, SepRS, ligates the non-canonical amino acid O-phosphoserine, Sep, to tRNACys, and the Sep-tRNA:Cys-tRNA synthase converts the produced Sep-tRNACys to Cys-tRNACys, overview, the SepRS/SepCysS pathway is the sole route for cysteine biosynthesis in the organism; O-phospho-L-seryl-tRNACys + sulfate -> L-cysteinyl-tRNACys + phosphate (the in vivo sulfur donor is not determined)
Substrates and products: the active site contains an internal aldimine Lys209-PLP and the sulfate ion, SepCysS should not bind Sep-tRNASec and discriminate tRNACys from tRNASec on the basis of the differences in the length of the T-arms, or SepCysS recognizes the discriminator sequence, which is Ura73 in tRNACys and Gua73 in tRNASec, overview; O-phospho-L-seryl-tRNACys + sulfide -> L-cysteinyl-tRNACys + phosphate (modeling of tRNA binding, overview, sulfide, persulfide, and thiosulfate, but not cysteine, can function as sulfur donor in vitro, the active site is located deep within the large, basic cleft to accommodate Sep-tRNACys, binding modeling of Sep-tRNACys, overview, possibly the side-chain of a Cys residue in SepCysS becomes persulfided as a sulfur transfer intermediate state)
Cofactors: pyridoxal 5'-phosphate (dependent on, pyridoxal 5'-phosphate is covalently bound to the side-chain of the conserved Lys209 at the active site)
Metals and ions: sulfate (is bound in the proximity of PLP by the side-chains of the conserved Arg79, His103, and Tyr104 residues, the PLP-bound active site is located deep within the large, basic cleft for recognizing Sep-tRNACys)
Subunits: dimer (the active site is located near the dimer interface, crystal structure analysis, overview); amino acid residue conservation mapping on the basis of the surface electrostatic potential, overview, construction of a SepRS-tRNACys-SepCysS ternary complex model, in the ternary complex the phosphoserylated 3'-terminus of tRNACys can possibly be transferred directly from SepRS to SepCysS, for conversion to the cysteinylated form, overview
Crystal structure: purified recombinant wild-type SepVysS1 and selenomethionine-labeled SepCysS1, hanging-drop vapor diffusion method, 0.001 ml protein solution is mixed with 0.001 ml reservoir solution containing 80 mM sodium acetate buffer, pH 4.4, 160 mM NaCl, and 1.00 M ammonium sulfate, 20°C, equilibration against 0.5 ml reservoir solution, cryoprotection by 25% v/v glycerol, X-ray diffraction structure determination and analysis at 2.4-3.2 A resolution, modeling
Cloning: SepCysS1, overexpression in Escherichia coli strain BL21(DE3), expression of selenomethionine-labeled SepCysS1 in Escherichia coli strain B834
Purification: recombinant SepCysS1 from Escherichia coli strain BL21(DE3) by anion exchange chromatography and affinity chromatography on a heparin resin, recombinant selenomethionine-labeled SepCysS1 from Escherichia coli strain B834
Names used: SepCysS

O'Donoghue, P.; Sethi, A.; Woese, C.R.; Luthey-Schulten, Z.A. The evolutionary history of Cys-tRNACys formation (2005), Proc. Natl. Acad. Sci. USA, 102, 19003-19008.
Organisms: Archaeoglobus fulgidus, Methanococcoides burtonii, Methanopyrus kandleri, Methanospirillum hungatei
Protein: AF_0028 (O30207) (two genes) [Archaeoglobus fulgidus]; Mbur_1440 (Q12W26) (two genes) [Methanococcoides burtonii]
Natural substrates and products: O-phospho-L-seryl-tRNACys + sulfate -> L-cysteinyl-tRNACys + phosphate (evolutionary history of Cys-tRNACys formation, overview) [Methanospirillum hungatei, Methanopyrus kandleri, Archaeoglobus fulgidus, Methanococcoides burtonii]
Substrates and products: O-phospho-L-seryl-tRNACys + sulfate -> L-cysteinyl-tRNACys + phosphate [Methanospirillum hungatei, Methanopyrus kandleri, Archaeoglobus fulgidus, Methanococcoides burtonii]
Cofactors: pyridoxal 5'-phosphate (dependent on) [Methanospirillum hungatei, Methanopyrus kandleri, Archaeoglobus fulgidus, Methanococcoides burtonii]
Cloning: phylogenetic analysis, overview [Methanospirillum hungatei, Methanopyrus kandleri, Archaeoglobus fulgidus, Methanococcoides burtonii]
Names used: SepCysS [Methanospirillum hungatei, Methanopyrus kandleri, Archaeoglobus fulgidus, Methanococcoides burtonii]

Sauerwald, A.; Zhu, W.; Major, T.A.; Roy, H.; Palioura, S.; Jahn, D.; Whitman, W.B.; Yates, J.R.; Ibba, M.; Soell, D. RNA-dependent cysteine biosynthesis in archea (2005), Science, 307, 1969-1972.
Organisms: Methanocaldococcus jannaschii, Methanococcus maripaludis
Protein: gene Mj1678 or pscS [Methanocaldococcus jannaschii]; MmarC5_0351 (A4FWT8) (gene pcsS) [Methanococcus maripaludis]
Natural substrates and products: O-phospho-L-seryl-tRNACys + sulfide -> L-cysteinyl-tRNACys + phosphate (the natural sulfur donor is not characterized, the activity of SepCysS provides a means by which both cysteine and selenocysteine can be added to the genetic code, the enzyme is responsible for Cys-tRNACys synthesis together with the O-phosphoseryl-tRNA synthetase in the organism containing a dispensable cysteinyl-tRNACys synthase, EC 6.1.1.16, overview) [Methanococcus maripaludis]; O-phospho-L-seryl-tRNACys + sulfide -> L-cysteinyl-tRNACys + phosphate (the natural sulfur donor is not characterized, the activity of SepCysS provides a means by which both cysteine and selenocysteine can be added to the genetic code, the enzyme is responsible for Cys-tRNACys synthesis together with the O-phosphoseryl-tRNA synthetase in the organism lacking the cysteinyl-tRNACys synthase, EC 6.1.1.16, overview) [Methanocaldococcus jannaschii]
Substrates and products: O-phospho-L-seryl-tRNACys + sulfide -> L-cysteinyl-tRNACys + phosphate (sulfide e.g. from Na2S, anaerobic reaction) [Methanocaldococcus jannaschii, Methanococcus maripaludis]
Cofactors: pyridoxal 5'-phosphate [Methanocaldococcus jannaschii, Methanococcus maripaludis]
Variants: the enzyme can synthesize Cys-tRNACys in a sepS deletion mutant when Na2S and O-phosphoserine are exogenously added, sepS encodes the O-phosphoseryl-tRNA synthetase, EC 6.1.1.B2 [Methanococcus maripaludis]
Cloning: gene Mj1678 or pscS, functional complementation of a cysteinyl-tRNACys synthase mutant strain, phylogenetic analysis, expression in Escherichia coli [Methanocaldococcus jannaschii]
Purification: native enzyme to homogeneity [Methanocaldococcus jannaschii]
Names used: SepCysS [Methanocaldococcus jannaschii, Methanococcus maripaludis]

Yuan, J.; Sheppard, K.; Soell, D. Amino acid modifications on tRNA (2008), Acta Biochim. Biophys. Sin. (Shanghai), 40, 539-553.
Organisms: Archaeoglobus fulgidus, Methanococcus maripaludis, no activity in Methanobrevibacter smithii, no activity in Methanosphaera stadtmanae
Protein: AF_0028 (O30207) [Archaeoglobus fulgidus]
Natural substrates and products: O-phospho-L-seryl-tRNACys + sulfide -> L-cysteinyl-tRNACys + phosphate (the sulfur donor for this enzyme is unknown though in vitro sulfide is sufficient. Methanococcus maripaludis encodes both the direct and indirect paths for Cys-tRNACys synthesis. While sepS (encoding SepRS) can be deleted when the organism is grown in the presence of Cys, pscS (encoding SepCysS) cannot. SepCysS may possess an additional function in Methanococcus maripaludis that is essential) [Methanococcus maripaludis]
Substrates and products: O-phospho-L-seryl-tRNACys + sulfide -> L-cysteinyl-tRNACys + phosphate [Archaeoglobus fulgidus]; O-phospho-L-seryl-tRNACys + sulfide -> L-cysteinyl-tRNACys + phosphate (the sulfur donor for this enzyme is unknown though in vitro sulfide is sufficient) [Archaeoglobus fulgidus, Methanococcus maripaludis]
Cofactors: pyridoxal 5'-phosphate [Archaeoglobus fulgidus, Methanococcus maripaludis]; pyridoxal 5'-phosphate (dependent) [Archaeoglobus fulgidus]
Subunits: dimer (x-ray crystallography) [Archaeoglobus fulgidus]
Names used: Sep-tRNA:Cys-tRNA synthase [Archaeoglobus fulgidus, Methanococcus maripaludis]; SepCysS [Archaeoglobus fulgidus, Methanococcus maripaludis]

Hauenstein, S.I.; Perona, J.J. Redundant synthesis of cysteinyl-tRNACys in Methanosarcina mazei (2008), J. Biol. Chem., 283, 22007-22017.
Organisms: Methanosarcina mazei
Protein: MM_1881 (Q8PVS9)
Substrates and products: thiosulfate shows 72.6% of the activity compared to sulfide as sulfur donor, cysteine shows 77% of the activity compared to sulfide as sulfur donor. No correct Cys-tRNACys product is formed in presence of these sulfur donors; O-phospho-L-seryl-tRNACys + sulfide -> L-cysteinyl-tRNACys + phosphate (under steady-state conditions at 1-50 nM Sep-CysS, there is no reaction when O-phospho-L-seryl-tRNACys substrate levels are maintained below 0.01 mM, however, product formation is detected at 0.05 mM O-phospho-L-seryl-tRNACys); O-phospho-L-seryl-tRNACys + sulfide -> L-cysteinyl-tRNACys + phosphate (SepCysS exhibits substrate preference among the three Methanosarcina mazei tRNACys isoacceptors)
Cofactors: pyridoxal 5'-phosphate (dependent); pyridoxal 5'-phosphate (both active sites bind the cofactor)
Specific activity: highly sensitive assay to measure the activity of SepCysS under anaerobic conditions
Subunits: homodimer (2 * 42000, gel filtration); homodimer (2 * 42324, predicted from amino acid sequence)
Molecular weight: 42000 Da (2 * 42000, gel filtration); 42324 Da (2 * 42324, predicted from amino acid sequence); 84000 Da (gel filtration)
Cloning: expressed in Escherichia coli Rosetta2(DE3) pLysS cells; expression in Escherichia coli
Purification: DEAE column chromatography and Superdex 200 gel filtration
Names used: Sep-tRNA:Cys-tRNA synthase; SepCysS

Zhang, C.M.; Liu, C.; Slater, S.; Hou, Y.M. Aminoacylation of tRNA with phosphoserine for synthesis of cysteinyl-tRNA(Cys) (2008), Nat. Struct. Mol. Biol., 15, 507-514.
Organisms: Methanocaldococcus jannaschii
Protein: pscS (Q59072)
Natural substrates and products: O-phospho-L-seryl-tRNACys + sulfide -> L-cysteinyl-tRNACys + phosphate (Methanocaldococcus jannaschii synthesizes Cys-tRNACys by an indirect pathway, whereby O-phosphoseryltRNA synthetase (SepRS) acylates tRNACys with phosphoserine (Sep), and Sep-tRNACys-tRNA synthase (SepCysS) converts the tRNA-bound phosphoserine to cysteine)
Substrates and products: O-phospho-L-seryl-tRNACys + sulfide -> L-cysteinyl-tRNACys + phosphate; O-phospho-L-seryl-tRNACys + sulfide -> L-cysteinyl-tRNACys + phosphate (Methanocaldococcus jannaschii synthesizes Cys-tRNACys by an indirect pathway, whereby O-phosphoseryltRNA synthetase (SepRS) acylates tRNACys with phosphoserine (Sep), and Sep-tRNACys-tRNA synthase (SepCysS) converts the tRNA-bound phosphoserine to cysteine. O-PhosphoseryltRNA synthetase and Sep-tRNACys-tRNA synthase bind the reaction intermediate O-phospho-L-serine-tRNACys tightly, and these two enzymes form a stable binary complex that promotes conversion of the intermediate to the product and sequesters the intermediate from binding to elongation factor EF-1a or infiltrating into the ribosome)
Subunits: both SepRS and SepCysS are active as a monomer in theSepRSSepCysS binary complex
Cloning: expressed in Escherichia coli BL21(DE3)-RIL cells
Purification: Q Sepharose FF column chromatography and FPLC Mono Q column chromatography
Names used: Sep-tRNA-Cys-tRNA synthase (both SepRS and SepCysS bind the reaction intermediate Sep-tRNACys tightly, and these two enzymes form a stable binary complex that promotes conversion of the intermediate to the product and sequesters the intermediate from binding to elongation factor EF-1alpha or infiltrating into the ribosome); SepCysS; SepCysS (SepRSSepCysS binary complex)

Yuan, J.; Hohn, M.J.; Sherrer, R.L.; Palioura, S.; Su, D.; Soell, D. A tRNA-dependent cysteine biosynthesis enzyme recognizes the selenocysteine-specific tRNA in Escherichia coli (2010), FEBS Lett., 584, 2857-2861.
Organisms: Escherichia coli
Substrates and products: O-phospho-L-seryl-tRNACys + sulfide -> L-cysteinyl-tRNACys + phosphate; O-phospho-L-seryl-tRNASec + sulfide -> L-cysteinyl-tRNASec + phosphate (selenocysteinyl-specific O-phospho-L-seryl-tRNASec is recognized as a substrate, presence of the O-phospho-L-seryl moiety is crucial for recognition)

Helgadottir, S.; Sinapah, S.; Soell, D.; Ling, J. Mutational analysis of Sep-tRNA:Cys-tRNA synthase reveals critical residues for tRNA-dependent cysteine formation (2012), FEBS Lett., 586, 60-63.
Organisms: Methanocaldococcus jannaschii
Protein: pscS (Q59072)
Variants: C272S (complete loss of activity); C64S (complete loss of activity); C67S (complete loss of activity); D182A (107% of wild-type activity); H126A (complete loss of activity); H233A (complete loss of activity); H325A (124% of wild-type activity); K234A (complete loss of activity); K265A (complete loss of activity); K354A/R356A (92% of wild-type activity); K370A (33% of wild-type activity); active-site cysteine residues Cys39, Cys42 and Cys247 are essential for enzymic activity; N187A (85% of wild-type activity); N208A (101% of wild-type activity); R102A (complete loss of activity); R292A (99% of wild-type activity); R96A (89% of wild-type activity); S231A (complete loss of activity); Y127A (35% of wild-type activity)
Names used: SepCysS

Liu, Y.; Dos Santos, P.C.; Zhu, X.; Orlando, R.; Dean, D.R.; Soell, D.; Yuan, J. Catalytic mechanism of Sep-tRNA:Cys-tRNA synthase: sulfur transfer is mediated by disulfide and persulfide (2012), J. Biol. Chem., 287, 5426-5433.
Organisms: Methanocaldococcus jannaschii, Methanocaldococcus jannaschii DSM 2661
Protein: pscS (Q59072) [Methanocaldococcus jannaschii, Methanocaldococcus jannaschii DSM 2661]
Substrates and products: the highly conserved Cys residues Cys64, Cys67, and Cys272 are essential for the sulfhydrylation reaction in vivo. Cys64 and Cys67 form a disulfide linkage and carry a sulfane sulfur in a portion of the enzyme, suggesting that a persulfide group containing a sulfane sulfur is the proximal sulfur donor for cysteine biosynthesis. The presence of Cys272 increases the amount of sulfane sulfur in the enzyme by 3fold, suggesting that this Cys residue facilitates the generation of the persulfide group. A sulfur relay mechanism recruits both disulfide and persulfide intermediates [Methanocaldococcus jannaschii, Methanocaldococcus jannaschii DSM 2661]; O-phospho-L-seryl-tRNACys + sulfide -> L-cysteinyl-tRNACys + phosphate (all three highly conserved Cys residues in the enzyme (Cys64, Cys67, and Cys272) are essential for the sulfhydrylation reaction in vivo. Cys64 and Cys67 form a disulfide linkage and carry a sulfane sulfur in a portion of the enzyme. A persulfide group (containing a sulfane sulfur) is the proximal sulfur donor for cysteine biosynthesis) [Methanocaldococcus jannaschii, Methanocaldococcus jannaschii DSM 2661]
Function: physiological function (wild-type enzyme can complement an Escherichia coli selA knockout strain, which cannot produce active formate dehydrogenase H due to the lack of selenocysteine incorporation) [Methanocaldococcus jannaschii]
Variants: C113A (activity similar to wild-type) [Methanocaldococcus jannaschii]; C209A (activity similar to wild-type) [Methanocaldococcus jannaschii]; C272A (loss of the ability to complement an Escherichia coli selA knockout strain, which cannot produce active formate dehydrogenase H due to the lack of selenocysteine incorporation) [Methanocaldococcus jannaschii]; C64A (loss of the ability to complement an Escherichia coli selA knockout strain, which cannot produce active formate dehydrogenase H due to the lack of selenocysteine incorporation) [Methanocaldococcus jannaschii]; C67A (loss of the ability to complement an Escherichia coli selA knockout strain, which cannot produce active formate dehydrogenase H due to the lack of selenocysteine incorporation) [Methanocaldococcus jannaschii]; K234A (complete loss of activtiy) [Methanocaldococcus jannaschii]
Cloning: expression in Escherchia coli [Methanocaldococcus jannaschii]
Names used: MJ1678 [Methanocaldococcus jannaschii]; Sep-tRNA:Cys-tRNA synthase [Methanocaldococcus jannaschii]; SepCysS [Methanocaldococcus jannaschii]

Liu, Y.; Nakamura, A.; Nakazawa, Y.; Asano, N.; Ford, K.A.; Hohn, M.J.; Tanaka, I.; Yao, M.; Söll, D. Ancient translation factor is essential for tRNA-dependent cysteine biosynthesis in methanogenic archaea (2014), Proc. Natl. Acad. Sci. USA, 111, 10520-10505.
Organisms: Methanocaldococcus jannaschii, Methanocaldococcus jannaschii DSM 2661
Protein: pscS (Q59072) [Methanocaldococcus jannaschii, Methanocaldococcus jannaschii DSM 2661]
Activators (+): translation factor SepCysE (essential for methanococcal Cys biosynthesis. Its deletion in Methanococcus maripaludiscauses Cys auxotrophy. SepCysE acts as a scaffold for O-phospho-L-serine—tRNA ligase (EC 6.1.1.27) and O-phospho-L-seryl-tRNA:Cys-tRNA synthase to form a stable high-affinity complex for tRNACys causing a 14fold increase in the initial rate of Cys-tRNACys formation) [Methanocaldococcus jannaschii]
Crystal structure: crystal structure of the complex of the enzyme with translation factor SepCysE, 2.8 A resolution [Methanocaldococcus jannaschii]
Names used: SepCysS [Methanocaldococcus jannaschii]

Chen, M.; Nakazawa, Y.; Kubo, Y.; Asano, N.; Kato, K.; Tanaka, I.; Yao, M. Crystallographic analysis of a subcomplex of the transsulfursome with tRNA for Cys-tRNACys synthesis (2016), Acta Crystallogr. Sect. F, 72, 569-572 .
Organisms: Methanocaldococcus jannaschii, Methanocaldococcus jannaschii DSM 2661
Protein: pscS (Q59072) [Methanocaldococcus jannaschii, Methanocaldococcus jannaschii DSM 2661]
Crystal structure: crystal structure of a subcomplex of the transsulfursome with tRNACys (SepCysS-SepCysE-tRNACys), which is involved in the second reaction step of the indirect pathway, to 2.6 A resolution. Space group P6522, with unit-cell parameters a = b = 107.2, c = 551.1 A. Two heterodimers of a synthase SepCysS dimer, an enhancer SepCysE dimer and one tRNACys are observed in the asymmetric unit [Methanocaldococcus jannaschii]
Names used: SepCysS [Methanocaldococcus jannaschii]

Chen, M.; Kato, K.; Kubo, Y.; Tanaka, Y.; Liu, Y.; Long, F.; Whitman, W.B.; Lill, P.; Gatsogiannis, C.; Raunser, S.; Shimizu, N.; Shinoda, A.; Nakamura, A.; Tanaka, I.; Yao, M. Structural basis for tRNA-dependent cysteine biosynthesis (2017), Nat. Commun., 8, 1521 .
Organisms: Methanocaldococcus jannaschii, Methanocaldococcus jannaschii DSM 2661
Protein: pscS (Q59072) [Methanocaldococcus jannaschii, Methanocaldococcus jannaschii DSM 2661]
Function: physiological function (the three domains of enhancer SepCysE each bind O-phosphoseryl-tRNA synthetase SepRS, Sep-tRNA:Cys-tRNA synthase SepCysS, and tRNACys, respectively, which mediates the dynamic architecture of the transsulfursome and enables a global long-range channeling of tRNACys between SepRS and SepCysS distant active sites) [Methanocaldococcus jannaschii]
Crystal structure: structure of the SepCysE-SepCysS-tRNACys ternary complex, at a resolution of 2.6 A by molecular replacement. SepCysS recognizes the discriminator base U73 of tRNACys [Methanocaldococcus jannaschii]